Relations between molecules in a Homo sapiens pathway from INOH.
These relations were computed from reaction records, so a cited paper may support only one of the underlying steps. Where INOH names a whole class, such as kinases, every member is listed, tested or not.

- Each of BTRC, CUL1, SKP1 changes the state of GLI3 [PMID 16371461, 16705181, 17102630, 17303409, 19081070, 19147008].
- Found in complexes with one another: BTRC, CUL1, GLI3, SKP1 [PMID 9736735, 9990852, 10097128, 10230406, 10471509, 10644755 and 100 more].

Genes (4): BTRC, CUL1, GLI3, SKP1

Pathway: Gli processing signaling ( Hedgehog signaling pathway )